# SMAD5 (SMAD family member 5)

Organism: Homo sapiens
Source: CollecTRI
Content: signed transcription factor to target gene interactions collected from curated and text-mined resources

Activated targets (16):
- ALPL (alkaline phosphatase, biomineralization associated): GEREDB; PMID 11477103
- BGLAP (bone gamma-carboxyglutamate protein): GEREDB; PMID 12082094
- BMP2 (bone morphogenetic protein 2): ExTRI, NTNU curated; PMID 12084724
- DLX3 (distal-less homeobox 3): ExTRI, NTNU curated; PMID 24647893
- DSPP (dentin sialophosphoprotein): TFactS; PMID 20843790
- GADD45G (growth arrest and DNA damage inducible gamma): SIGNOR; PMID 22219353
- GATA3 (GATA binding protein 3): SIGNOR; PMID 22219353
- HAND1 (heart and neural crest derivatives expressed 1): SIGNOR; PMID 22219353
- HEY1 (hes related family bHLH transcription factor with YRPW motif 1): TFactS; PMID 14739937
- HMOX1 (heme oxygenase 1): GEREDB; PMID 19245827
- ID1 (inhibitor of DNA binding 1): TFactS; PMID 20522807
- ID2 (inhibitor of DNA binding 2): TFactS; PMID 20674548
- ID3 (inhibitor of DNA binding 3): NTNU curated, TFactS; PMID 18372118, 21056086
- SATB2 (SATB homeobox 2): SIGNOR; PMID 22219353
- SMAD6 (SMAD family member 6): GEREDB, SIGNOR; PMID 10692396, 16436528, 22219353
- SMAD7 (SMAD family member 7): GEREDB; PMID 16436528

Repressed targets (3):
- BIRC5 (baculoviral IAP repeat containing 5): GEREDB; PMID 16618753
- VEGFA (vascular endothelial growth factor A): ExTRI, GEREDB, NTNU curated; PMID 15721310, 22964636
- PDGFA (platelet derived growth factor subunit A): NTNU curated; PMID 22964636

Targets with no sign in the literature, counted as activated by default (16):
- AKT2 (AKT serine/threonine kinase 2): ExTRI, GEREDB; PMID 20079400
- BMP4 (bone morphogenetic protein 4): ExTRI; PMID 12064918
- CDKN1A (cyclin dependent kinase inhibitor 1A): GEREDB; PMID 19819988
- CDKN1B (cyclin dependent kinase inhibitor 1B): GEREDB; PMID 19819988
- CSF1 (colony stimulating factor 1): NTNU curated; PMID 16707491
- DSG4 (desmoglein 4): ExTRI, NTNU curated; PMID 18692037
- GATA2 (GATA binding protein 2): GEREDB; PMID 17183467
- GTF2F2 (general transcription factor IIF subunit 2): ExTRI; PMID 23219993
- KLF1 (KLF transcription factor 1): ExTRI; PMID 22705548
- PPARG (peroxisome proliferator activated receptor gamma): NTNU curated; PMID 23071089
- PPP4C (protein phosphatase 4 catalytic subunit): ExTRI; PMID 22595677
- RUNX2 (RUNX family transcription factor 2): GEREDB; PMID 12151083
- SMAP1 (small ArfGAP 1): ExTRI; PMID 23219993
- SP7 (Sp7 transcription factor): GEREDB; PMID 20872216
- SSBP3 (single stranded DNA binding protein 3): ExTRI; PMID 24647893
- TP53 (tumor protein p53): GEREDB; PMID 15878335
